Possible Homo sapiens genes, matched automatically to the figure's text: CA1, AN, AR, CORT, BAD
Possible Mus musculus genes, matched automatically to the figure's text: Ar, fa, Cort, Bad

Caption: (A) GnRH signalling; (B) corticotropin releasing hormone signalling; (C) ERK/MAPK signalling. Red: up-regulated in GBS compared to control. The intensity of the node color indicated the degree of up-regulation. Genes in uncolored notes were not identified as differentially expressed in our experiment and were integrated into the computationally generated networks on the basis of the evidence stored in the IPA knowledge memory indicating a relevance to this pathway.
Paper: Identification of Gene Networks and Pathways Associated with Guillain-Barré Syndrome. Kuo-Hsuan Chang, et al. PLoS One. 2012;7(1):e29506. PMC3254618, F3
Pathway figure: Identification of Gene Networks and Pathways Associated with Guillain-Barré Syndrome
